# MAL-like protein
KEGG ortholog K28037
Symbol: MALL

Functional classification
* KEGG Orthology (KO) > Brite Hierarchies > Protein families: genetic information processing > Membrane trafficking
* Membrane trafficking > Others > MARVEL domain-containing proteins

Genes in model organisms
* Homo sapiens (human): 128966597, MALL
* Mus musculus (house mouse): Mall
* Rattus norvegicus (rat): Mall

Cross-references
* GO: 0019911

References
* Rubio-Ramos A et al. MALL, a membrane-tetra-spanning proteolipid overexpressed in cancer, is present in membraneless nuclear biomolecular condensates. Cell Mol Life Sci 79:236 (2022) PMID:35399121
